Bromates
Homo sapiens, Comparative Toxicogenomics Database, MeSH D001959

Bromates results in decreased activity of protein:
- CA1, CA2, CA4, CA5A, CA9 (PMID 15664814)

Bromates results in increased expression of mRNA:
- HMOX1 (PMID 31755747)
